Pathway figure: SBGN representation of the DC-ATLAS human TLR3 signaling pathway
Paper: DC-ATLAS: a systems biology resource to dissect receptor specific signal transduction in dendritic cells. Duccio Cavalieri, et al. Immunome Res. 2010;6:10-10. PMC3000836, F2

Caption: SBGN representation of the DC-ATLAS human TLR3 signaling pathway. The different modules are represented: The Receptor/Sensing module (R/S, in yellow), the different Transduction modules (T1, light grey; T2, pink; T3, light blue) and the Outcome modules (O1, O2, O3). The outcomes modules are colored in the same way of the transduction module by which they derived. TRIF is the key element shared by each transduction module. The outcome module in grey represents the genes which expression is proven in human DCs but the transcription factor that regulated their expression is not clearly identified.
